Curated chemical-gene interactions, Comparative Toxicogenomics Database
Organism: Homo sapiens

The compound results in increased expression of mRNA:
- H6PD, IL6R, MT2A, SLC10A6, SPHK1, TNFAIP3 (PMID 33129825)

The compound results in increased phosphorylation of protein:
- MAPK1, MAPK3 (PMID 12475910)

The compound affects the activity of protein:
- NR3C1 (PMID 33129825)

Interactions in context:
- the compound results in increased phosphorylation of and results in increased activity of FOSL1 protein (PMID 12475910)
- the compound inhibits the reaction [Glucose results in increased secretion of INS protein] (PMID 31555879)
- the compound results in increased phosphorylation of and results in increased activity of JUN protein (PMID 12475910)
- the compound results in increased phosphorylation of and results in increased activity of JUNB protein (PMID 12475910)
- the compound results in increased phosphorylation of and results in increased activity of JUND protein (PMID 12475910)

Effects on cell and tissue processes:
- the compound results in increased apoptotic process, in Bone Marrow, Myeloid Cells, Cell Line, Tumor (PMID 12702573)
- the compound results in increased apoptotic process, in K562 Cells (PMID 12702573)
- the compound results in decreased cell population proliferation, in Bone Marrow, Myeloid Cells, Cell Line, Tumor (PMID 12702573)
- the compound results in decreased cell population proliferation, in K562 Cells (PMID 12702573)

Compound: methylarsine oxide (MeSH C080197)
